A biosynthetic gene cluster
Organism: Streptomyces sp. CB03234 (NCBI taxon 1703937)
Biosynthetic class: PKS, Enediyne type I
Locus: KT716443.1
Annotation: completeness unknown, quality questionable.

Genes, in cluster order
- AME17991.1 (142 aa, - strand): hypothetical protein
- AME17992.1 (565 aa, + strand): ATP-dependent DNA helicase RecQ. predicted role: other
- tnmA (AME17993.1; 166 aa, - strand): flavin reductase. predicted role: biosynthetic, additional
- tnmR7 (AME17994.1; 304 aa, - strand): AraC family transcriptional regulator. predicted role: regulatory
- tnmB (AME17995.1; 303 aa, - strand): enediyne self-sacrifice resistance protein
- tnmR3 (AME17996.1; 428 aa, + strand): hypothetical protein. predicted role: biosynthetic, additional; domains APH
- tnmC (AME17997.1; 457 aa, + strand): ketone reductase. domain order PKS_KR
- tnmD (AME17998.1; 440 aa, + strand): PBS lyase HEAT-like repeat protein
- tnmF (AME17999.1; 216 aa, + strand): hypothetical protein
- tnmG (AME18000.1; 737 aa, + strand): hypothetical protein. predicted role: biosynthetic, additional; domain order Polyketide_cyc2
- tnmH (AME18001.1; 344 aa, + strand): O-methyltransferase. predicted role: biosynthetic, additional
- tnmE10 (AME18002.1; 147 aa, - strand): type II thioesterase
- tnmE (AME18003.1; 2109 aa, - strand): enediyne polyketie synthase. predicted role: biosynthetic; domain order PKS_KS(Enediyne-KS) - PKS_AT - PKS_KR - PKS_DH
- tnmE5 (AME18004.1; 336 aa, - strand): hypothetical protein
- tnmE4 (AME18005.1; 652 aa, - strand): hypothetical protein
- tnmE3 (AME18006.1; 322 aa, - strand): hypothetical protein
- tnmI (AME18007.1; 279 aa, - strand): oxidoreductase. predicted role: biosynthetic, additional; domain order PKS_KR
- tnmR1 (AME18008.1; 247 aa, - strand): HxlR family transcriptional regulator. predicted role: regulatory
- tnmJ (AME18009.1; 370 aa, + strand): putative methyltransferase. predicted role: biosynthetic, additional; domain order oMT
- tnmK1 (AME18010.1; 484 aa, + strand): secreted hydrolase. predicted role: biosynthetic, additional; domains PF00561
- tnmK2 (AME18011.1; 489 aa, + strand): secreted hydrolase. predicted role: biosynthetic, additional; domains PF00561
- tnmL (AME18012.1; 420 aa, + strand): cytochrome P450 monooxygenase. predicted role: biosynthetic, additional; domains p450
- tnmM1 (AME18013.1; 337 aa, - strand): rieske (2Fe-2S) iron-sulfur domain protein
- tnmM2 (AME18014.1; 339 aa, - strand): rieske (2Fe-2S) iron-sulfur domain protein
- tnmN (AME18015.1; 146 aa, + strand): ester cyclase. predicted role: biosynthetic, additional; domains PF07366
- tnmO (AME18016.1; 162 aa, + strand): hypothetical protein. predicted role: biosynthetic, additional; domains PF07366
- tnmP (AME18017.1; 387 aa, + strand): epoxidase. predicted role: other
- tnmR2 (AME18018.1; 426 aa, + strand): putative tegulator
- tnmQ (AME18019.1; 189 aa, - strand): hypothetical protein
- tnmS1 (AME18020.1; 126 aa, - strand): glyoxalase/bleomycin resisance protein/dioxygenase
- tnmT1 (AME18021.1; 555 aa, - strand): transporter. predicted role: transport
- tnmS2 (AME18022.1; 135 aa, - strand): glyoxalase/bleomycin resisance protein/dioxygenase
- tnmR4 (AME18023.1; 194 aa, - strand): AraC family transcriptional regulator. predicted role: regulatory
- tnmT2 (AME18024.1; 568 aa, - strand): MFS transporter. predicted role: transport
- tnmS3 (AME18025.1; 124 aa, - strand): glyoxalase/bleomycin resisance protein/dioxygenase
- AME18026.1 (237 aa, - strand): hypothetical protein

References: PMID 25019332, PMID 27999165

This cluster makes tiancimycin (MIBiG BGC0001378).

Compounds
- tiancimycin: C20H30O4, 334.2144 Da; SMILES C[C@H]1C[C@H](C(=O)/C=C/C=C/[C@@H]([C@H](OC(=O)/C=C/[C@@H]([C@H]1O)C)C)C)C